EC 6.3.2.48: L-arginine-specific L-amino acid ligase (BRENDA)
Reaction: ATP + L-arginine + an L-amino acid = ADP + phosphate + an L-arginyl-L-amino acid
Class: Ligases > Forming carbon-nitrogen bonds > Acid—amino-acid ligases (peptide synthases)
Synonyms: RizA
MetaCyc pathways: rhizocticin A and B biosynthesis

Protein:
- rizA (B5UAT8); Bacillus subtilis, Bacillus subtilis NBRC3134 [Kino 2009]
- rizA (B5UAT8) (gene rizA); Bacillus subtilis, Bacillus subtilis NBRC3134 [Kagawa 2015]

Reaction and mechanism:
- ATP + L-arginine + an L-amino acid = ADP + phosphate + an L-arginyl-L-amino acid (Xaa is an arbitrary amino acid except Pro (Arg, Lys, His, Gln, Asn, Glu, Asp, Ala, Ser, Thr, Gly, Val, Leu, Ile, Met, Cys, Phe, Trp, Tyr)); Bacillus subtilis [Kino 2009]

Natural substrates and products:
- the enzyme is expected to be involved in the biosynthesis of rhizocticin (dipeptide or tripeptide antibiotics that commonly possess L-arginyl-L-2-amino-5-phosphono-3-cis-pentenoic acid); Bacillus subtilis, Bacillus subtilis NBRC3134 [Kino 2009]
- ATP + L-arginine + an L-amino acid -> ADP + phosphate + an L-arginyl-L-amino acid; Bacillus subtilis, Bacillus subtilis NBRC3134 [Kagawa 2015]

Substrates and products:
- ATP + 2 L-Arg -> ADP + phosphate + L-Arg-L-Arg (the enzyme synthesizes hetero-dipeptides. Arg is present at the N-terminus. The enzyme synthesizes Arg-Arg, when only Arg is used as substrate, but preferentially synthesizes Arg-Xaa when Arg and other amino acids are used as substrates. RizA has strict substrate specificity toward L-arginine as the N-terminal substrate. The substrate specificity at the C-terminus is very relaxed. Hetero-dipeptide consisting of Arg and Pro is not detected. The enzyme does not use D-form amino acids as substrates. No tripeptides and no longer peptides are detected. The substrate specificity at the C-terminus is relaxed); Bacillus subtilis, Bacillus subtilis NBRC3134 [Kino 2009]
- ATP + L-Arg + L-2-amino-5-phosphono-3-cis-pentenoate -> ADP + phosphate + L-Arg-L-2-amino-5-phosphono-3-cis-pentenoate; Bacillus subtilis, Bacillus subtilis NBRC3134 [Kino 2009]
- ATP + L-Arg + L-Ala -> ADP + phosphate + L-Arg-L-Ala; Bacillus subtilis, Bacillus subtilis NBRC3134 [Kino 2009]
- ATP + L-Arg + L-His -> ADP + phosphate + L-Arg-L-His; Bacillus subtilis, Bacillus subtilis NBRC3134 [Kino 2009]
- ATP + L-Arg + L-Ser -> ADP + phosphate + L-Arg-L-Ser; Bacillus subtilis [Kino 2009]
- ATP + L-Arg + L-Xaa -> ADP + phosphate + L-Arg-L-Xaa (the enzyme synthesizes hetero-dipeptides. Arg is present at the N-terminus. The enzyme synthesizes Arg-Arg, when only Arg is used as substrate, but preferentially synthesizes Arg-Xaa when Arg and other amino acids are used as substrates. RizA has strict substrate specificity toward L-arginine as the N-terminal substrate. Hetero-dipeptide consisting of Arg and Pro is not detected. The enzyme does not use D-form amino acids as substrates. No tripeptides and no longer peptides are detected. The substrate specificity at the C-terminus is relaxed); Bacillus subtilis [Kino 2009]
- ATP + L-arginine + an L-amino acid -> ADP + phosphate + an L-arginyl-L-amino acid (RizA exhibits strict substrate specificity for arginine as the N-terminal amino acid of the synthesized dipeptide, substrate binding site structure analysis, overview); Bacillus subtilis, Bacillus subtilis NBRC3134 [Kagawa 2015]

Cofactors:
- ATP (ATP binding site structure analysis, overview); Bacillus subtilis [Kagawa 2015]

Metals and ions:
- Mg2+ (required); Bacillus subtilis [Kagawa 2015]
- Mg2+ (required. When Mg2+ is replaced by Mn2+ and Co2+, L-amino acid ligase activity is decreased); Bacillus subtilis [Kino 2009]

Function:
- L-amino acid ligases contain the ATP-grasp fold, which is composed of three conserved domains referred to as the A-domain (N-terminal domain), the B-domain (central domain) and the C-domain (C-terminal domain). These three domains commonly grasp the ATP molecule, and also provide binding sites for the Mg2+ ion and the amino-acid substrate; Bacillus subtilis [Kagawa 2015]
- evolution (the enzyme is a member of the ATP-dependent carboxylate-amine/thiol ligase superfamily); Bacillus subtilis [Kagawa 2015]
- metabolism (L-amino-acid ligase RizA from Bacillus subtilis participates in the biosynthesis of the oligopeptide antibiotic rhizocticin); Bacillus subtilis [Kagawa 2015]

Subunits:
- homodimer (2 * 45000, SDS-PAGE); Bacillus subtilis [Kino 2009]
- homodimer (2 * 46344, calculated from sequence); Bacillus subtilis [Kino 2009]

Molecular weight:
- 45000 Da (2 * 45000, SDS-PAGE); Bacillus subtilis [Kino 2009]
- 46344 Da (2 * 46344, calculated from sequence); Bacillus subtilis [Kino 2009]
- 80000 Da (gel filtration); Bacillus subtilis [Kino 2009]

pH optimum:
- 8 (assay at); Bacillus subtilis [Kino 2009]
- 9.5; Bacillus subtilis [Kino 2009]

pH range:
- 9-10 (pH 9.0: about 60% of maximal activity, pH 10.0: about 50% of maximal activity. Sharp decrease of activity below pH 9.0 and above pH 10.0); Bacillus subtilis [Kino 2009]

Temperature optimum:
- 30 °C (assay at); Bacillus subtilis [Kino 2009]
- 37 °C; Bacillus subtilis [Kino 2009]

Temperature range:
- 30-50 °C (30°C: about 50% of maximal activity, 50°C: about 55% of maximal activity. Significant decrease of activity above 50°C); Bacillus subtilis [Kino 2009]

Crystal structure:
- purified selenomethionine-substituted, substrate-free enzyme, X-ray diffraction structure determination and analysis; Bacillus subtilis [Kagawa 2015]

Cloning:
- expression in Escherichia coli; Bacillus subtilis [Kino 2009]
- gene rizA, overexpression of selenomethionine-substituted enzyme in Escherichia coli strain B834(DE3); Bacillus subtilis [Kagawa 2015]

Purification:
- recombinant selenomethionine-substituted enzyme from Escherichia coli strain B834(DE3) by anion exchange and hydrophobic interaction chromatography, ultrafiltration, gel filtration, another different step of anion exchange chromatography, and ultrafiltration; Bacillus subtilis [Kagawa 2015]

Names used:
- RizA; Bacillus subtilis [Kino 2009, Kagawa 2015]

References:
[Kino 2009] Kino, K.; Kotanaka, Y.; Arai, T.; Yagasaki, M. A novel L-amino acid ligase from Bacillus subtilis NBRC3134, a microorganism producing peptide-antibiotic rhizocticin (2009), Biosci. Biotechnol. Biochem., 73, 901-907.
[Kagawa 2015] Kagawa, W.; Arai, T.; Ishikura, S.; Kino, K.; Kurumizaka, H. Structure of RizA, an L-amino-acid ligase from Bacillus subtilis (2015), Acta Crystallogr. Sect. F, 71, 1125-1130.